Possible Homo sapiens genes, matched automatically to the figure's text: CXCR2, CXCL1, COL1A1

Caption: Aseptic inflammation caused by acinar cell injury leads to local tissue hypoxia. The hypoxic environment causes a decrease in the mitochondrial membrane potential of pancreatic stellate cells and the release of reactive oxygen species. Reactive oxygen species activate the NF-κB signaling pathway, and the nuclear entry of pP65 increases. On the one hand, pP65 directly binds to the promoter region of HIF-1α to promote the expression of HIF-1α. On the other hand, pP65 can inhibit the expression of PHD2, thereby blocking the ubiquitination and degradation of HIF-1α by PHD2, ultimately leading to the accumulation of HIF-1α in cells. HIF-1α can promote glycolysis and lead to the activation of PSCs to release cytokines such as CXCL1, thereby chemotactically attracting the infiltration of neutrophils and aggravating AP
Paper: Immunodynamic axis of fibroblast-driven neutrophil infiltration in acute pancreatitis: NF-κB–HIF-1α–CXCL1. Qiang Wang, et al. Cell Mol Biol Lett. 2025;30(NA). PMC12060353, F8
Pathway figure: Aseptic inflammation caused by acinar cell injury leads to local tissue hypoxia
